microRNA: hsa-miR-498
Species: Homo sapiens
Database: miRTarBase
Content: experimentally tested microRNA to target interactions; genes are those of the organism named

Repressed targets with strong evidence (9):
- ERBB2 (erb-b2 receptor tyrosine kinase 2): Luciferase reporter assay; PMID 24148764
- MDM2 (MDM2 proto-oncogene): Luciferase reporter assay, Western blotting, qRT-PCR, Immunocytochemistry (ICC) (site AAAUAUCACUGGGCAGCUUGAAG); PMID 34114479
- TERT (telomerase reverse transcriptase): Luciferase reporter assay (site AGAAGGACCCUGGGAGCUCUGGCAAUUUGGAG); PMID 23055531
- ADAM9 (ADAM metallopeptidase domain 9): Immunohistochemistry (IHC), Luciferase reporter assay, Western blotting (site UUUUUCUUGAUGUUUUCUUGAAA); PMID 34187214
- RBFOX2 (RNA binding fox-1 homolog 2): Luciferase reporter assay (site AAGAGGCGACUACAUAGAAAGUUUGAAG, AAGAGGCGACUACAUAGAAAGUUUUCAG); PMID 23418466
- KRTAP5-9 (keratin associated protein 5-9): Luciferase reporter assay (site AAGAGGCGACUACAUAGAAAGUUUGAAG, AAGAGGCGACUACAUAGAAAGUUUUCAG); PMID 23418466
- PAWR (pro-apoptotic WT1 regulator): Luciferase reporter assay, qRT-PCR, Western blotting (site UAAUAUAUGAAAGUGGCUUGAAU); PMID 32767028
- HOXB-AS3 (HOXB cluster antisense RNA 3): Immunohistochemistry (IHC), Luciferase reporter assay, Western blotting (site AGGAAACAUCAAGUAGACUUCGCUUGAAA); PMID 34187214
- BRCA1 (BRCA1 DNA repair associated): Luciferase reporter assay, Microarray, qRT-PCR, Western blot (site ccuAAGAUUUUCU-GCUUGAAg); PMID 26933805

Weak evidence from Chromatin immunoprecipitation, Immunohistochemistry, qRT-PCR, PMID 26746204 (1):
- EZH2 (enhancer of zeste 2 polycomb repressive complex 2 subunit)

Weak evidence from HITS-CLIP, PMID 19536157 (12):
- BTBD19 (BTB domain containing 19)
- CYP20A1 (cytochrome P450 family 20 subfamily A member 1)
- DSTYK (dual serine/threonine and tyrosine protein kinase)
- FAM216A (family with sequence similarity 216 member A)
- FPR1 (formyl peptide receptor 1)
- IDH2 (isocitrate dehydrogenase (NADP(+)) 2)
- MSH3 (mutS homolog 3)
- NLRP10 (NLR family pyrin domain containing 10)
- PIAS2 (protein inhibitor of activated STAT 2)
- TRDN (triadin)
- WWC1 (WW and C2 domain containing 1)
- ZNF486 (zinc finger protein 486)

Weak evidence from HITS-CLIP, PMID 21572407 (1):
- MTRNR2L5 (MT-RNR2 like 5 (pseudogene))

Weak evidence from HITS-CLIP, PMID 23313552 (23):
ANGPTL3, BTG1, CFAP107, CNDP1, COL4A1, EPB41L1, FAM151B, FITM2, LAX1, MOG, MTO1, NCKAP1, NKD1, PGPEP1, PLAC8, PRPF4, PSMB9, PTCHD3, UBE2H, VAV3, ZBTB25, ZBTB8B, ZNF284

Weak evidence from HITS-CLIP, PMID 23824327 (139):
ABHD2, ADK, AGMO, ALDOA, AP1S3, ARK2C, AS3MT, ASB16, ASXL3, ATG14, BACE2, BHMT2, CAPZA2, CAV2, CENPBD1P, CENPM, CEP76, CERS4, CPM, CSNK1E, CXorf38, CYCS, CYP2B6, DNAAF10, DSN1,
DTWD2, E2F2, EFCAB14, F2RL3, FAM227A, FAM229B, FAXC, FBXO47, FIG4, FOXJ3, FOXO3, GALM, GALNT10, GDE1, GJD3, GK5, GLYAT, GPR155, H2BC11, HSPD1, HSPE1-MOB4, HYPK, IFNAR1, IFT38, IKZF3,
IL17RA, KCNK6, KDSR, KIAA1614, KLF8, KLHL8, LACTB, LCTL, LETM2, LRP10, LRRC8B, LYRM7, MCTS1, MED28, MESD, MIGA1, MOB4, MRE11, MSANTD3, MYO1F, NFATC2IP, NKAP, NRXN1, NT5C2, NWD1,
ORAI2, PAIP2B, PCCB, PCDHA6, PDE4C, PELI2, PHLDA3, PLEKHM3, POC1A, POFUT1, POFUT4, PXMP4, RAD51, RBFOX1, RBM4B, RNF157, RNF41, RPL37, RSKR, RSL1D1, RSPH3, SERF2, SF3B1, SIRAL2, SKAP2,
SLC1A5, SLC25A51, SLC35B3, SLC4A4, SLC7A11, SLC7A14, SMAGP, SMIM15, SNRPD1, SP110, SPATA21, SPIC, SPIRE2, SSR3, SYAP1, SYK, SYNRG, TCEANC2, TGOLN2, TMEM78, TMIGD2, TNFRSF13C, TRIM65, UBXN7, VTA1,
WSB1, WT1, ZFP82, ZKSCAN4, ZNF101, ZNF106, ZNF320, ZNF329, ZNF487, ZNF566, ZNF667, ZNF786, ZNF829, ZNF844

Weak evidence from HITS-CLIP, PMID 27418678 (5):
GJA9, MATN3, EP300, ZNF134, RNF121

Weak evidence from PAR-CLIP, PMID 20371350 (11):
- TSHZ1 (teashirt zinc finger homeobox 1)
- CDV3 (CDV3 homolog)
- ATP2B1 (ATPase plasma membrane Ca2+ transporting 1)
- KCNJ15 (potassium inwardly rectifying channel subfamily J member 15)
- PLXNA4 (plexin A4)
- ZNF689 (zinc finger protein 689)
- PDIA6 (protein disulfide isomerase family A member 6)
- CSTF2 (cleavage stimulation factor subunit 2)
- MEX3A (mex-3 RNA binding family member A)
- ZDHHC18 (zDHHC palmitoyltransferase 18)
- STK35 (serine/threonine kinase 35)

Weak evidence from PAR-CLIP, PMID 21572407 (21):
- CHAC1 (ChaC glutathione specific gamma-glutamylcyclotransferase 1)
- CNKSR3 (CNKSR family member 3)
- DDX52 (DExD-box helicase 52)
- EPB41L3 (erythrocyte membrane protein band 4.1 like 3)
- EPHA4 (EPH receptor A4)
- FAABTP (fatty acid amide binding transmembrane protein)
- FAM217B (family with sequence similarity 217 member B)
- HOXC8 (homeobox C8)
- KLHL15 (kelch like family member 15)
- LIN28B (lin-28 RNA binding posttranscriptional regulator B)
- MSMO1 (methylsterol monooxygenase 1)
- PDCD10 (programmed cell death 10)
- PPP1R15B (protein phosphatase 1 regulatory subunit 15B)
- RGS17 (regulator of G protein signaling 17)
- SAMD5 (sterile alpha motif domain containing 5)
- SERPING1 (serpin family G member 1)
- SFPQ (splicing factor proline and glutamine rich)
- SLC2A14 (solute carrier family 2 member 14)
- SRPRB (SRP receptor subunit beta)
- YOD1 (YOD1 deubiquitinase)
- ZXDA (zinc finger X-linked duplicated A)

Weak evidence from PAR-CLIP, PMID 22012620 (10):
AHSA2P, HOXA1, MID1, OLAH, PCSK1, PLEKHG1, SLC37A3, TMED7, TOB1, UGT3A1

Weak evidence from PAR-CLIP, PMID 22100165 (3):
- LIMD2 (LIM domain containing 2)
- ZNF491 (zinc finger protein 491)
- PDHA1 (pyruvate dehydrogenase E1 subunit alpha 1)

Weak evidence from PAR-CLIP, PMID 22291592 (2):
SCO1, TOR1AIP2

Weak evidence from PAR-CLIP, PMID 23446348 (4):
- AGAP1 (ArfGAP with GTPase domain, ankyrin repeat and PH domain 1)
- ELK4 (ETS transcription factor ELK4)
- FYRD1 (FYRN and FYRC domains INO80 complex interactor 1)
- OTUD4 (OTU deubiquitinase 4)

Weak evidence from PAR-CLIP, PMID 23592263 (12):
- CBX4 (chromobox 4)
- CDK6 (cyclin dependent kinase 6)
- DDIT4 (DNA damage inducible transcript 4)
- DICER1 (dicer 1, ribonuclease III)
- HAPSTR1 (HUWE1 associated protein modifying stress responses)
- IRF2BP2 (interferon regulatory factor 2 binding protein 2)
- KCTD20 (potassium channel tetramerization domain containing 20)
- LOXL2 (lysyl oxidase like 2)
- MAPK1 (mitogen-activated protein kinase 1)
- MORF4L2 (mortality factor 4 like 2)
- SREK1IP1 (SREK1 interacting protein 1)
- TMTC3 (transmembrane O-mannosyltransferase targeting cadherins 3)

Weak evidence from PAR-CLIP, PMID 24398324 (6):
RNF6, ACER2, ZFP36L1, BTG2, FRAT2, FNDC3A

Weak evidence from PAR-CLIP, PMID 26701625 (2):
S100A16, FDFT1

Weak evidence from PAR-CLIP, PMID 27292025 (63):
- MARVELD3 (MARVEL domain containing 3)
- CFAP68 (cilia and flagella associated protein 68)
- ABCG8 (ATP binding cassette subfamily G member 8)
- METTL2B (methyltransferase 2B, tRNA N3-cytidine)
- GOLGA2 (golgin A2)
- GPN2 (GPN-loop GTPase 2)
- ETFDH (electron transfer flavoprotein dehydrogenase)
- CRCP (CGRP receptor component)
- GABPB2 (GA binding protein transcription factor subunit beta 2)
- ARFGEF3 (ARFGEF family member 3)
- SIGLEC9 (sialic acid binding Ig like lectin 9)
- BRMS1L (BRMS1 like transcriptional repressor)
- SPPL2A (signal peptide peptidase like 2A)
- KNSTRN (kinetochore localized astrin (SPAG5) binding protein)
- GJC1 (gap junction protein gamma 1)
- LMAN2L (lectin, mannose binding 2 like)
- IFT22 (intraflagellar transport 22)
- MSRB2 (methionine sulfoxide reductase B2)
- STPG1 (sperm tail PG-rich repeat containing 1)
- METTL22 (methyltransferase 22, Kin17 lysine)
- PEX26 (peroxisomal biogenesis factor 26)
- GMEB1 (glucocorticoid modulatory element binding protein 1)
- MRNIP (MRN complex interacting protein)
- TIGAR (TP53 induced glycolysis regulatory phosphatase)
- DNASE2 (deoxyribonuclease 2, lysosomal)
- TARS2 (threonyl-tRNA synthetase 2, mitochondrial)
- TIGD2 (tigger transposable element derived 2)
- TOR1AIP1 (torsin 1A interacting protein 1)
- IMP4 (IMP U3 small nucleolar ribonucleoprotein 4)
- PPM1K (protein phosphatase, Mg2+/Mn2+ dependent 1K)
- WIPF2 (WAS/WASL interacting protein family member 2)
- THAP6 (THAP domain containing 6)
- ZNF623 (zinc finger protein 623)
- GPN1 (GPN-loop GTPase 1)
- AGO4 (argonaute RISC component 4)
- TIPE1 (TNF alpha induced protein 8 like 1)
- KLHL36 (kelch like family member 36)
- TXK (TXK tyrosine kinase)
- GRM6 (glutamate metabotropic receptor 6)
- AOPEP (aminopeptidase O (putative))
- ECHDC3 (enoyl-CoA hydratase domain containing 3)
- ZBTB3 (zinc finger and BTB domain containing 3)
- GTPBP10 (GTP binding protein 10)
- CNNM1 (cyclin and CBS domain divalent metal cation transport mediator 1)
- PALM2AKAP2 (PALM2 and AKAP2 fusion)
- CENPI (centromere protein I)
- ITPKB (inositol-trisphosphate 3-kinase B)
- NOP53 (NOP53 ribosome biogenesis factor)
- IL17RD (interleukin 17 receptor D)
- ZFP14 (ZFP14 zinc finger protein)
- SDHAF1 (succinate dehydrogenase complex assembly factor 1)
- PAG1 (phosphoprotein membrane anchor with glycosphingolipid microdomains 1)
- CLPB (ClpB family mitochondrial disaggregase)
- RFC2 (replication factor C subunit 2)
- SPIB (Spi-B transcription factor)
- PCNX2 (pecanex 2)
- LINC01560 (long independently transcribed non-coding RNA 1560)
- GPBP1 (GC-rich promoter binding protein 1)
- KLHL27 (kelch like family member 27)
- DFFA (DNA fragmentation factor subunit alpha)
- NCOA7 (nuclear receptor coactivator 7)
- SAMHD1 (SAM and HD domain containing deoxynucleoside triphosphate triphosphohydrolase 1)
- GTF3C6 (general transcription factor IIIC subunit 6)
